SPRED1: innate immunity interactions
Curated in InnateDB. Organism: Homo sapiens.

- SPRED1 interacts with ELAVL1 (physical association; SPRED1 rna). anti bait coimmunoprecipitation, epithelial cell, cervical cancer cell line, PMID 19322201